An enzyme

Name of this enzyme: L-galactono-1,5-lactonase
EC 3.1.1.126
Also called: lgaB (gene name); Bvu0220

Orthologs
L-galactono-1,5-lactonase (lgaB, K23004)
